ABCA15P (Homo sapiens): relations recorded in Comparative Toxicogenomics Database

ABCA15P is affected by 17beta-estradiol [PMID 31614463]; aflatoxin B1 [PMID 30157460]; benzo[a]pyrene [PMID 27901495]; permethrin [PMID 37047231]; propofol [PMID 35238236].